Working hypothesis for how meiotic arrest is maintained and how LH  causes meiotic resumption in follicle-enclosed mouse oocytes
Cyclic GMP from the surrounding somatic cells regulates cyclic AMP and  meiosis in the mouse oocyte. Rachael P. Norris, et al. Development. 2009 Jun 1;136(11):1869-1878. PMC2680110, F10

Working hypothesis for how meiotic arrest is maintained and how LH causes meiotic resumption in follicle-enclosed mouse oocytes. Diagramatic representations of low-magnification views of a section of mouse follicle (center), and higher-magnification views of a mural granulosa cell (top) and the oocyte (bottom). (Left) No LH. The cAMP concentration in the mural granulosa cells is relatively low because the LH receptor (LHR)/Gs/adenylyl cyclase (AC) system is inactive. The cGMP concentration is high, owing to active guanylyl cyclase (GC) and inactive cGMP phosphodiesterase (cGMP PDE). In the oocyte, the concentration of cGMP is high owing to diffusion of cGMP from the somatic cells through the gap junctions. The concentration of cAMP is high owing to the constitutive activity of GPR3 and the inhibition of PDE3A by cGMP. Elevated cAMP maintains meiotic arrest. (Right) One hour after LH application. Activation of the LH receptor activates Gs and adenylyl cyclase, elevating cAMP levels in the mural granulosa cells. This initiates a signaling pathway that closes gap junctions throughout the somatic compartment (see text). LH also causes cGMP levels in the somatic cells to decrease by decreasing guanylyl cyclase activity and/or by increasing cGMP phosphodiesterase activity. As a result of the closure of gap junctions and the decrease in cGMP in the somatic cells, cGMP levels in the oocyte decrease, inhibition of PDE3A is relieved, cAMP decreases and meiosis resumes.
